Organism: Homo sapiens

Regulation collected from pathway and interaction resources:
- CDK1 (Cyclin-dependent kinase 1) activates [this gene product] [HPRD, HPRD-phos, PhosphoPoint, PhosphoSite, REACH, SIGNOR, Sparser, Wang, iPTMnet, phosphoELM; PMID 12556484, 18669648, 20068231, 16682949, 21529751, 24093049, 29930206, 33390896]
- MAPK1 (Mitogen-activated protein kinase 1) activates [this gene product] [HPRD, HPRD-phos, PhosphoPoint, PhosphoSite, SIGNOR, iPTMnet, phosphoELM; PMID 12556484, 18669648, 20068231]
- CCNB1+CDK1 complex activates [this gene product] [SIGNOR; PMID 16682949]
- CDK5 (Cyclin-dependent kinase 5) acts on [this gene product] [PhosphoSite, iPTMnet; PMID 26206584]
- PRKACA (cAMP-dependent protein kinase catalytic subunit alpha) activates [this gene product] [HPRD, PhosphoSite, SIGNOR, Wang, iPTMnet, phosphoELM; PMID 21677187]
- ZDHHC2 (Palmitoyltransferase ZDHHC2) acts on [this gene product] [dbPTM; PMID 19927128]
- Signalling regulators without a cited paper, each acts on [this gene product]: CDK2 [HPRD, PhosphoSite, iPTMnet, phosphoELM]
- Phosphorylation at Thr131 by PRKACA [PhosphoSite, SIGNOR; PMID 21677187]
- Phosphorylation at Thr191 by CDK1 [PhosphoSite, SIGNOR; PMID 16682949]; CCNB1 [PhosphoSite, SIGNOR; PMID 16682949]; CDK5 [PhosphoSite]
- Phosphorylation at Thr215 by CDK1 [HPRD, KEA, PhosphoSite, SIGNOR, Sparser, phosphoELM; PMID 12556484, 18669648, 20068231, 24093049, 16682949]; CCNB1 [HPRD, KEA, PhosphoSite, SIGNOR, Sparser, phosphoELM; PMID 12556484, 18669648, 20068231, 24093049, 16682949]; MAPK1 [HPRD, KEA, PhosphoSite, SIGNOR, phosphoELM; PMID 12556484, 18669648, 20068231]
- Phosphorylation at Thr228 by CDK1 [PhosphoSite, SIGNOR; PMID 16682949]; CCNB1 [PhosphoSite, SIGNOR; PMID 16682949]; CDK2 [HPRD, PhosphoSite, phosphoELM]
- Phosphorylation at Ser239 by CDK1 [HPRD, KEA, PhosphoSite, phosphoELM; PMID 12556484, 18669648, 20068231]; MAPK1 [HPRD, KEA, PhosphoSite, SIGNOR, phosphoELM; PMID 12556484, 18669648, 20068231]
- Phosphorylation at Thr243 by CDK1 [PhosphoSite, SIGNOR; PMID 16682949]; CCNB1 [PhosphoSite, SIGNOR; PMID 16682949]
- Phosphorylation at Thr246 by CDK1 [PhosphoSite, REACH, SIGNOR, Sparser; PMID 24093049, 29930206, 33390896, 16682949]; CCNB1 [PhosphoSite, REACH, SIGNOR, Sparser; PMID 24093049, 29930206, 33390896, 16682949]
- Palmitoylation at Cys274 by ZDHHC2 [dbPTM; PMID 19927128]
- Phosphorylation at Ser282 by CDK1 [PhosphoSite, SIGNOR; PMID 16682949]; CCNB1 [PhosphoSite, SIGNOR; PMID 16682949]
- Phosphorylation at Ser306 by PRKACA [HPRD, PhosphoSite, phosphoELM]
- Binding partners, no direction known: DISC1 [HINT, IntAct; PMID 33961781, 29961565, 31413325]; DYNLL1 [HINT, Wang; PMID 33961781, 35271311]; [this gene product] [HINT, IntAct; PMID 22843697, 34793709]; NDEL1 [HINT, IntAct; PMID 33961781, 22843697]; PAFAH1B1 [HINT, HPRD, Lit-BM-17, Wang; PMID 10931877, 12885786, 11163258, 27173435]; TRIM27 [HINT, Lit-BM-17; PMID 33961781, 24722188, 26186194]; TUBG1 [HPRD, Wang; PMID 11163258]; YWHAE [HINT, Wang; PMID 25332407, 35271311]; YWHAG [HPRD, Wang; PMID 15324660]; ZNF365 [HPRD, Lit-BM-17, SPIKE; PMID 16682949]; ZNF365 [HPRD, Lit-BM-17, SPIKE; PMID 16682949]

Intercellular roles and location: intracellular

Target: NDE1
Identifier: Q9NXR1
Protein name: Nuclear distribution protein nudE homolog 1